Sox11 (MGI:MGI:98359)
Organism: Mus musculus
Type: Gene Ontology causal activity model

Annotated activities:
- Sox11 has DNA-binding transcription factor activity, RNA polymerase II-specific [PMID 9632656]
- Sox11 acts causally upstream of or within skeletal muscle cell differentiation [PMID 20847309]
- Sox11 acts causally upstream of or within positive regulation of transcription by RNA polymerase II [PMID 9632656]